BARD1-BRCA1-CSTF complex

Organism: Homo sapiens

Subunits
BRCA1-associated RING domain protein 1 (BARD1, UniProt Q99728), EC 6.3.2.-. Probable E3 ubiquitin-protein ligase. The BRCA1-BARD1 heterodimer specifically mediates the formation of 'Lys-6'-linked polyubiquitin chains and coordinates a diverse range of cellular pathways such as DNA damage repair, ubiquitination and transcriptional regulation to maintain genomic stability. Plays a central role in the control of the cell cycle in response to DNA damage. Acts by mediating ubiquitin E3 ligase activity that is required for its tumor suppressor function. Also forms a heterodimer with CSTF1/CSTF-50 to modulate mRNA processing and RNAP II stability by inhibiting pre-mRNA 3' cleavage.
Breast cancer type 1 susceptibility protein (BRCA1, UniProt P38398), EC 6.3.2.-. E3 ubiquitin-protein ligase that specifically mediates the formation of 'Lys-6'-linked polyubiquitin chains and plays a central role in DNA repair by facilitating cellular responses to DNA damage. It is unclear whether it also mediates the formation of other types of polyubiquitin chains. The E3 ubiquitin-protein ligase activity is required for its tumor suppressor function. The BRCA1-BARD1 heterodimer coordinates a diverse range of cellular pathways such as DNA damage repair, ubiquitination and transcriptional regulation to maintain genomic stability. Regulates centrosomal microtubule nucleation. Required for normal cell cycle progression from G2 to mitosis. Required for appropriate cell cycle arrests after ionizing irradiation in both the S-phase and the G2 phase of the cell cycle. Involved in transcriptional regulation of P21 in response to DNA damage. Required for FANCD2 targeting to sites of DNA damage. May function as a transcriptional regulator. Inhibits lipid synthesis by binding to inactive phosphorylated ACACA and preventing its dephosphorylation. Contributes to homologous recombination repair (HRR) via its direct interaction with PALB2, fine-tunes recombinational repair partly through its modulatory role in the PALB2-dependent loading of BRCA2-RAD51 repair machinery at DNA breaks. Component of the BRCA1-RBBP8 complex which regulates CHEK1 activation and controls cell cycle G2/M checkpoints on DNA damage via BRCA1-mediated ubiquitination of RBBP8.
Cleavage stimulation factor subunit 1 (CSTF1, UniProt Q05048). One of the multiple factors required for polyadenylation and 3'-end cleavage of mammalian pre-mRNAs. May be responsible for the interaction of CSTF with other factors to form a stable complex on the pre-mRNA.
Cleavage stimulation factor subunit 2 (CSTF2, UniProt P33240). One of the multiple factors required for polyadenylation and 3'-end cleavage of mammalian pre-mRNAs. This subunit is directly involved in the binding to pre-mRNAs (By similarity).
Cleavage stimulation factor subunit 3 (CSTF3, UniProt Q12996). One of the multiple factors required for polyadenylation and 3'-end cleavage of mammalian pre-mRNAs.